Phosphatidylethanolamine biosynthesis in Rickettsia typhi (strain ATCC VR-144 / Wilmington)

Class: Phospholipid metabolism

Sub-pathway: phosphatidylethanolamine from CDP-diacylglycerol
Step 2 of 2: Phosphatidylserine decarboxylase proenzyme, gene psd (RT0233), UniProt Q68XC8, EC 4.1.1.65
  a 1,2-diacyl-sn-glycero-3-phospho-L-serine + H(+) = a 1,2-diacyl-sn-glycero-3-phosphoethanolamine + CO2 [RHEA:20828]
  Cofactors: pyruvate
  Location: Cell membrane; Peripheral membrane protein
  Function: Catalyzes the formation of phosphatidylethanolamine (PtdEtn) from phosphatidylserine (PtdSer).
  Evidence for the pathway: by sequence model
